Caption: Simplified diagram illustrating the potential routes by which fermentation with GRAS microorganisms may mitigate or modulate allergenic responses to fermented peanut products. Fermentation-derived microbial enzymes and metabolites can alter allergenic proteins and influence immune pathways through effects on intestinal epithelial cells (IECs) and the mucosal lumen (ML). Microbial proteases and reductases secreted into the extracellular matrix (ECM) of peanuts modify the structural properties of allergens and their IgE-binding epitopes, thereby reducing their ability to trigger sensitization and histamine release. SCFAs reinforce the mucosal lumen (+ML) barrier and promote immune tolerance by modulating antigen-presenting cells (APCs) and T helper (Th) cell differentiation. The resulting immune balance favors regulatory T cells (Tregs) and inflammation-suppressive cytokines (ISCs) over pro-inflammatory cytokines (PICs), while enhancing the production of IgG4 “blocking” antibodies that counteract IgE-mediated responses
Paper: Microbial fermentation as a strategy for the abatement of peanut allergens. Nadia Yammoul Guzman, et al. Appl Environ Microbiol. 2026 May;92(5). PMC13188897, F2
Pathway figure: Simplified diagram illustrating the potential routes by which fermentation with GRAS microorganisms may mitigate or modulate allergenic responses to fermented peanut products
